Relations of Homo sapiens G6PC3 in Recon X, through Pathway Commons
Pathway Commons derived these pairs by rule from the database's reactions. Any PMIDs belong to those reactions, and may not test the pair.

G6PC3 catalyses a step that follows the step catalysed by G6PC1 [PMID 8211187, 8384451, 8407995, 9497333, 10078553, 11297555 and 5 more]; G6PC2 [PMID 8211187, 8384451, 8407995, 9497333, 10078553, 11297555 and 5 more]; H6PD [PMID 2156506, 8211187, 8407995, 9497333, 10078553, 10349511 and 6 more]; MOGS [PMID 8384451, 11946414].
G6PC3 catalyses a step that precedes the step catalysed by G6PC1 [PMID 8211187, 8384451, 8407995, 9497333, 10078553, 11297555 and 5 more]; G6PC2 [PMID 8211187, 8384451, 8407995, 9497333, 10078553, 11297555 and 5 more]; H6PD [PMID 2156506, 8384451, 10349511, 11946414, 12831846, 12965222 and 1 more].
G6PC3 controls consumption of D-glucopyranose [PMID 8384451, 11946414]; D-glucopyranose 6-phosphate(2-) [PMID 8211187, 8407995, 9497333, 10078553, 11297555, 12370122 and 3 more]; Diphosphate; carbamoyl phosphate(2-) [PMID 8384451, 11946414].
G6PC3 controls production of D-glucopyranose [PMID 8211187, 8407995, 9497333, 10078553, 11297555, 12370122 and 3 more]; D-glucopyranose 6-phosphate(2-) [PMID 8384451, 11946414]; ammonium [PMID 8384451, 11946414]; hydrogenphosphate; proton.